MNXR162274: Plasmoredoxin reductase(Glutathione)

Reaction: Plasmoredoxin,oxidized (MNXM1094006) + Thioredoxin (MNXM741334) = Plasmoredoxin,reduced (MNXM1094007) + thioredoxin disulfide (MNXM729076)
Not balanced or not checked.

The same reaction in each source database:
- BiGG PLRXR2 (Plasmoredoxin reductase(Glutathione)): Oxidized thioredoxin + Plasmoredoxin,reduced = Reduced thioredoxin + Plasmoredoxin,oxidized
